A lipid-related gene of Macaca mulatta (LIPID MAPS Proteome Database).

Domains: Adipose-regulatory protein, Seipin

Name of this entry: BSCL2, Berardinelli-Seip congenital lipodystrophy 2 (seipin) (Macaca mulatta).